Type: synthetic organic

Targets:
- LPA1 receptor [Lpar1] (antagonist; pEC50 7.7; mouse; PMID 20649573)
- LPA1 receptor [LPAR1] (antagonist, selective; pIC50 6.7-7.8; human; PMID 21159750)
- LPA2 receptor [LPAR2] (antagonist; pIC50 5.8; human; PMID 20649573)
- LPA2 receptor [Lpar2] (antagonist; pIC50 4.6; mouse; PMID 20649573)
- LPA3 receptor [Lpar3] (antagonist; pIC50 6.8; mouse; PMID 20649573)
- LPA3 receptor [LPAR3] (antagonist; pIC50 5.7; human; PMID 20649573)
- LPA4 receptor [LPAR4] (antagonist; pIC50 5.1; human; PMID 20649573)

Ligand: AM966